ASP8477
Rattus norvegicus, Comparative Toxicogenomics Database, MeSH C000632156

ASP8477 results in decreased activity of protein:
- Faah (PMID 29017758)

Effects on cell and tissue processes:
- ASP8477 affects endocannabinoid signaling pathway, in Plasma (PMID 29017758)
- ASP8477 affects endocannabinoid signaling pathway, in Brain (PMID 29017758)
- [ASP8477 affects endocannabinoid signaling pathway] which results in increased abundance of anandamide, in Plasma (PMID 29017758)
- [ASP8477 affects endocannabinoid signaling pathway] which results in increased abundance of anandamide, in Brain (PMID 29017758)
- ASP8477 inhibits the reaction [Iodoacetic Acid affects locomotion involved in locomotory behavior] (PMID 29017758)
